Reaction catalysed:
- L-dopa + O2 = 4-(L-alanin-3-yl)-2-hydroxy-cis,cis-muconate 6-semialdehyde + H(+)
Rhea reactions: L-dopa + O2 = 4-(L-alanin-3-yl)-2-hydroxy-cis,cis-muconate 6-semialdehyde + H(+) (RHEA:21220)
Cofactors recorded on its proteins: Zn(2+) (6), Fe(2+) (2)
Pathways recorded on its proteins:
- Pigment biosynthesis; betalain biosynthesis (5)

Swiss-Prot proteins (6 in 4 organisms):
- Beta vulgaris (Sugar beet): DODA1 (I3PFJ3), DODA1 (I3PFJ9), DODA (Q70FG7)
- Escherichia coli (strain K12): ygiD (P24197)
- Mirabilis jalapa (Garden four-o'clock): DOD (B6F0W8)
- Portulaca grandiflora (Rose moss): DODA (Q7XA48)

This is EC 1.13.11.29, stizolobate synthase.
Class: Oxidoreductases (EC 1.-.-.-) > Acting on single donors with incorporation of molecular oxygen (oxygenases). The oxygen incorporated need not be derived from O2 (EC 1.13.-.-) > With incorporation of two atoms of oxygen (EC 1.13.11.-)
Comments:
- The intermediate product undergoes ring closure and oxidation, with NAD(P)(+) as acceptor, to stizolobic acid.
